echimidine
Rattus norvegicus, Comparative Toxicogenomics Database, MeSH C000615871

Echimidine results in decreased expression of mRNA:
- Actn2, Ankrd1, Ckm, Ckmt2, Cox6a2, Csrp3, Dnase1l3, Eef1a2, Gpc1, Hjv, Hrc, Mb, Mybpc3, Myh6, Myl4, Myoz2, Pln, Sln, Tnnc1, Tnnt2, Trim54 (PMID 34185104)
- Clec4f, Csf1r, Hpgd, Inmt, Stac3 (PMID 32419051)

Echimidine results in increased expression of mRNA:
- Abcb1b, Adam8, Aldh1a1, Cdkn1a, Ckap2, Eda2r, Ifit2, Mgmt, Mki67, Mybl1 (PMID 32419051)
- C3ar1, Fcgr3a, Mal, Slc13a4, Stc1, Tlr8 (PMID 34185104)
